A human signalling or metabolic network element (an asterisk marks a variant)

Definition:
(TLR7,TLR9) -> MYD88 -> (IRAK4+IRAK1) -> IRF7 => (IFNA,IFNB1)

Steps:
(1) (TLR7,TLR9) activates MYD88.
(2) MYD88 activates (IRAK4+IRAK1).
(3) (IRAK4+IRAK1) activates IRF7.
(4) IRF7 induces expression of (IFNA,IFNB1) (((IFNA1, IFNA2, IFNA4, IFNA5, IFNA6, IFNA7, IFNA8, IFNA10, IFNA13, IFNA14, IFNA16, IFNA17, IFNA21), IFNB1)).

Genes:
* TLR7; toll like receptor 7 (GeneID 51284)
* TLR9; toll like receptor 9 (GeneID 54106)
* MYD88; MYD88, innate immune signal transduction adaptor (GeneID 4615)
* IRAK4; interleukin 1 receptor associated kinase 4 (GeneID 51135)
* IRAK1; interleukin 1 receptor associated kinase 1 (GeneID 3654)
* IRF7; interferon regulatory factor 7 (GeneID 3665)
* IFNA1; interferon alpha 1 (GeneID 3439)
* IFNA2; interferon alpha 2 (GeneID 3440)
* IFNA4; interferon alpha 4 (GeneID 3441)
* IFNA5; interferon alpha 5 (GeneID 3442)
* IFNA6; interferon alpha 6 (GeneID 3443)
* IFNA7; interferon alpha 7 (GeneID 3444)
* IFNA8; interferon alpha 8 (GeneID 3445)
* IFNA10; interferon alpha 10 (GeneID 3446)
* IFNA13; interferon alpha 13 (GeneID 3447)
* IFNA14; interferon alpha 14 (GeneID 3448)
* IFNA16; interferon alpha 16 (GeneID 3449)
* IFNA17; interferon alpha 17 (GeneID 3451)
* IFNA21; interferon alpha 21 (GeneID 3452)
* IFNB1; interferon beta 1 (GeneID 3456)

Name of this network: TLR7/9-IRF7 signaling pathway
KEGG network element N00690, Homo sapiens
Type: Reference

Network maps:
* TLR signaling (nt06517)
* Measles virus (MV) (nt06169)

Pathways:
* Toll-like receptor signaling pathway (hsa04620)

References:
* Zhu J and Mohan C. Toll-like receptor signaling pathways--therapeutic opportunities. Mediators Inflamm 2010:781235 (2010) PMID:20981241
* O'Neill LA et al. The history of Toll-like receptors - redefining innate immunity. Nat Rev Immunol 13:453-60 (2013) PMID:23681101
* Blasius AL and Beutler B. Intracellular toll-like receptors. Immunity 32:305-15 (2010) PMID:20346772
